TFIIIC
Type: complex
Organism: Homo sapiens
Identifier: SIGNOR-C392
Members: GTF3C1, GTF3C2, GTF3C6, GTF3C4, GTF3C5, GTF3C3

Curated causal relations that act on it:
1. GTF3C1 (General transcription factor 3C polypeptide 1) is a component of TFIIIC (complex).
  Evidence (PMID 29378333; Homo sapiens): Both yeast and human TFIIIC consist of six polypeptides organized into two globular domains
2. GTF3C2 (General transcription factor 3C polypeptide 2) is a component of TFIIIC (complex).
  Evidence (PMID 29378333; Homo sapiens): Both yeast and human TFIIIC consist of six polypeptides organized into two globular domains
3. GTF3C3 (General transcription factor 3C polypeptide 3) is a component of TFIIIC (complex).
  Evidence (PMID 29378333; Homo sapiens): Both yeast and human TFIIIC consist of six polypeptides organized into two globular domains
4. GTF3C4 (General transcription factor 3C polypeptide 4) is a component of TFIIIC (complex).
  Evidence (PMID 29378333; Homo sapiens): Both yeast and human TFIIIC consist of six polypeptides organized into two globular domains
5. GTF3C5 (General transcription factor 3C polypeptide 5) is a component of TFIIIC (complex).
  Evidence (PMID 29378333; Homo sapiens): Both yeast and human TFIIIC consist of six polypeptides organized into two globular domains
6. GTF3C6 (General transcription factor 3C polypeptide 6) is a component of TFIIIC (complex).
  Evidence (PMID 29378333; Homo sapiens): Both yeast and human TFIIIC consist of six polypeptides organized into two globular domains